# CueR regulon

Organism: Enterobacter sp. 638
Source: RegPrecise 3
Regulator type: Transcription factor
Regulation mode: activator (repressor)
Size: 2 genes in 2 operons
Method: comparative genomics reconstruction; positions are relative to the first gene's start codon

Regulated operons:
- copA. Site: ACCTTAACCTTGCTGGAAGGT at -95 (score 6). Genes: copA (Ent638_0962): Copper-translocating P-type ATPase (EC 3.6.3.4).
- cueR. Site: ACCTTCCAGCAAGGTTAAGGT at -33 (score 5.4). Genes: cueR (Ent638_0963): Copper-responsive transcriptional regulator, MerR family.

Biological process: Copper resistance
Effector: Copper ion, (Cu+)
Regulator family: MerR
Regulator locus tag: Ent638_0963
Regulog: CueR - Enterobacteriales
